leukotriene A methyl ester
Homo sapiens, Comparative Toxicogenomics Database, MeSH C043073

Interactions in context:
- GSTZ1 protein affects the metabolism of leukotriene A methyl ester (PMID 1846734)
